Pathway figure: Meningeal lymphatic vessel dysfunction exacerbates brain injury in CVST mice via endoplasmic reticulum and oxidative stress pathways
Paper: Meningeal lymphatic vessel dysfunction exacerbates brain injury in CVST mice via endoplasmic reticulum and oxidative stress pathways. Jianbin Ying, et al. Front Immunol. 2026 Jan 30;17(NA). PMC12900663, F9
Text mining of the figure suggests these Homo sapiens genes: EIF2A, ATF4, IL6
Text mining of the figure suggests these Mus musculus genes: Eif2a, Atf4, Il1, Il6

Caption: The schematic diagram demonstrates that dysfunction of meningeal lymphatics can exacerbate neuroinflammation through the endoplasmic reticulum stress/oxidative stress pathway, thereby worsening brain injury following CVST
